Compound: 27-O-Demethyl-25-O-desacetylrifamycin SV
KEGG compound C14725
Also called: Demethyl-desacetyl-rifamycin SV

[Properties]
- Formula: C34H43NO11
- Exact mass: 641.2836
- Mol weight: 641.70

[Reactions]
- Demethyl-desacetyl-rifamycin S <=> 27-O-Demethyl-25-O-desacetylrifamycin SV (R06996)
- Acetyl-CoA + 27-O-Demethyl-25-O-desacetylrifamycin SV <=> CoA + 27-O-Demethylrifamycin SV (R06997)

[Pathways]
- Biosynthesis of ansamycins (map01051)
- Biosynthesis of secondary metabolites (map01110)

[Classification]
- Lipids > PK  Polyketides > PK05 Ansamycins and related polyketides

[Cross-references]
- PubChem: 17395724
- ChEBI: 34670
- NIKKAJI: J2.789.000H
